# suzetrigine
Type: synthetic organic, approved drug

Targets:
- Nav1.8 [SCN10A] (allosteric modulator, binding; pKd 7.2; human; PMID 39775738)
- Nav1.8 [SCN10A] (allosteric modulator, inhibition; pIC50 8.0; human)
- Nav1.8 [SCN10A] (channel blocker, family selective; pIC50 9.6; human; PMID 39322410, 40136042)